EC 2.3.1.173: flavonol-3-O-triglucoside O-coumaroyltransferase (BRENDA)
Reaction: 4-coumaroyl-CoA + a flavonol 3-O-[beta-D-glucosyl-(1->2)-beta-D-glucosyl-(1->2)-beta-D-glucoside] = CoA + a flavonol 3-O-[6-(4-coumaroyl)-beta-D-glucosyl-(1->2)-beta-D-glucosyl-(1->2)-beta-D-glucoside]
Class: Transferases > Acyltransferases > Transferring groups other than aminoacyl groups
KEGG pathways: Biosynthesis of secondary metabolites; Flavone and flavonol biosynthesis
MetaCyc pathways: kaempferol triglucoside biosynthesis

Saylor, M.H.; Mansell, R.L. Hydroxycinnamoyl: coenzyme A transferase involved in the biosynthesis of kaempferol-3-(p-coumaroyl triglucoside) in Pisum sativum (1977), Z. Naturforsch. C, 32, 764-768.
Organisms: Pisum sativum
Natural substrates and products: 4-coumaroyl-CoA + a flavonol 3-O-[beta-D-glucosyl-(1->2)-beta-D-glucosyl-(1->2)-beta-D-glucoside] -> CoA + a flavonol 3-O-[6-(4-coumaroyl)-beta-D-glucosyl-(1->2)-beta-D-glucosyl-(1->2)-beta-D-glucoside]
Source tissue: seedling